Retinol metabolism in Pan paniscus (Pygmy chimpanzee) (Bonobo)

Class: Cofactor metabolism

Member: Cytochrome P450 2D6, gene CYP2D6, UniProt Q2XNC9, EC 1.14.14.-
  (5Z,8Z,11Z,14Z)-eicosatetraenoate + reduced [NADPH--hemoprotein reductase] + O2 => (8R,9S)-epoxy-(5Z,11Z,14Z)-eicosatrienoate + oxidized [NADPH--hemoprotein reductase] + H2O + H(+) [RHEA:49884]
  (5Z,8Z,11Z,14Z)-eicosatetraenoate + reduced [NADPH--hemoprotein reductase] + O2 => (11R,12S)-epoxy-(5Z,8Z,14Z)-eicosatrienoate + oxidized [NADPH--hemoprotein reductase] + H2O + H(+) [RHEA:49880]
  (5Z,8Z,11Z,14Z)-eicosatetraenoate + reduced [NADPH--hemoprotein reductase] + O2 => (14S,15R)-epoxy-(5Z,8Z,11Z)-eicosatrienoate + oxidized [NADPH--hemoprotein reductase] + H2O + H(+) [RHEA:49856]
  N-(5Z,8Z,11Z,14Z-eicosatetraenoyl)-ethanolamine + reduced [NADPH--hemoprotein reductase] + O2 => N-(8,9-epoxy-5Z,11Z,14Z-eicosatrienoyl)-ethanolamine + oxidized [NADPH--hemoprotein reductase] + H2O + H(+) [RHEA:53140]
  N-(5Z,8Z,11Z,14Z-eicosatetraenoyl)-ethanolamine + reduced [NADPH--hemoprotein reductase] + O2 => N-(11,12-epoxy-5Z,8Z,14Z-eicosatrienoyl)-ethanolamine + oxidized [NADPH--hemoprotein reductase] + H2O + H(+) [RHEA:53144]
  N-(5Z,8Z,11Z,14Z-eicosatetraenoyl)-ethanolamine + reduced [NADPH--hemoprotein reductase] + O2 => N-(14,15-epoxy-5Z,8Z,11Z-eicosatrienoyl)-ethanolamine + oxidized [NADPH--hemoprotein reductase] + H2O + H(+) [RHEA:53148]
  N-(5Z,8Z,11Z,14Z-eicosatetraenoyl)-ethanolamine + reduced [NADPH--hemoprotein reductase] + O2 => N-(20-hydroxy-5Z,8Z,11Z,14Z-eicosatetraenoyl)-ethanolamine + oxidized [NADPH--hemoprotein reductase] + H2O + H(+) [RHEA:53152]
  (5Z,8Z,11Z,14Z,17Z)-eicosapentaenoate + reduced [NADPH--hemoprotein reductase] + O2 => (17S,18R)-epoxy-(5Z,8Z,11Z,14Z)-eicosatetraenoate + oxidized [NADPH--hemoprotein reductase] + H2O + H(+) [RHEA:39783]
  (4Z,7Z,10Z,13Z,16Z,19Z)-docosahexaenoate + reduced [NADPH--hemoprotein reductase] + O2 => (19R,20S)-epoxy-(4Z,7Z,10Z,13Z,16Z)-docosapentaenoate + oxidized [NADPH--hemoprotein reductase] + H2O + H(+) [RHEA:52120]
  (4Z,7Z,10Z,13Z,16Z,19Z)-docosahexaenoate + reduced [NADPH--hemoprotein reductase] + O2 => (19S,20R)-epoxy-(4Z,7Z,10Z,13Z,16Z)-docosapentaenoate + oxidized [NADPH--hemoprotein reductase] + H2O + H(+) [RHEA:52124]
  cholesterol + reduced [NADPH--hemoprotein reductase] + O2 => 25-hydroxycholesterol + oxidized [NADPH--hemoprotein reductase] + H2O + H(+) [RHEA:50256]
  all-trans-retinol + reduced [NADPH--hemoprotein reductase] + O2 => all-trans-retinal + oxidized [NADPH--hemoprotein reductase] + 2 H2O + H(+) [RHEA:42092]
  Cofactors: heme
  Location: Endoplasmic reticulum membrane; Peripheral membrane protein. Microsome membrane; Peripheral membrane protein
  Evidence for the pathway: by similarity
